Azelastine hydrochloride and fluticasone propionate
KEGG drug D11656
Also called: Dymista (TN)

Properties
* Component: Azelastine hydrochloride, Fluticasone propionate

Efficacy
* Antiallergic

Diseases
* Seasonal allergic rhinitis

Metabolism
* Enzyme: CYP3A4

Class
* Metabolizing enzyme substrate
* DG01633 CYP3A/CYP3A4 substrate
* DG02913 CYP3A4 substrate

Comment
* Fluticasone propionate is metabolized by CYP3A4.
